MNXR114760: reaction in the MetaNetX namespace

Reaction: dTDP-4-amino-4,6-dideoxy-5-C-methyl-L-mannose = dTDP-4-dimethylamino-4,6-dideoxy-5-C-methyl-L-mannose
Not balanced or not checked.
Compounds:
- dTDP-4-amino-4,6-dideoxy-5-C-methyl-L-mannose (MNXM51645; chebi:10506), C17H29N3O14P2, charge 0, SMILES CC1=CN([C@H]2C[C@H](O)[C@@H](COP(=O)(O)OP(=O)(O)O[C@H]3OC(C)(C)[C@@H](N)[C@@H](O)[C@H]3O)O2)C(=O)NC1=O
- dTDP-4-dimethylamino-4,6-dideoxy-5-C-methyl-L-mannose (MNXM51648; chebi:10512), C19H33N3O14P2, charge 0, SMILES CC1=CN([C@H]2C[C@H](O)[C@@H](COP(=O)(O)OP(=O)(O)O[C@H]3OC(C)(C)[C@@H](N(C)C)[C@@H](O)[C@H]3O)O2)C(=O)NC1=O
EC numbers: 2.1.1.-

The same reaction in each source database:
- KEGG R11465: dTDP-4-amino-4,6-dideoxy-5-C-methyl-D-allose <=> dTDP-4-dimethylamino-4,6-dideoxy-5-C-methyl-D-allose
